Kinase: Mknk1 (MAP kinase-interacting serine/threonine kinase 1)
Species: Mus musculus
Database: PhosphoSitePlus kinase-substrate dataset
Notation: residue and position, then seven residues on each side, with modifiable residues in lower case

Substrates (3):
- Eif4e (eukaryotic translation initiation factor 4E): T210 TATKSGsttKNRFVV (in vivo and in vitro, human kinase); S209 DTATKSGsttKNRFV (in vivo and in vitro, human kinase); S209 DTATKSGsttKNRFV (in vivo)
- Syngap1 (synaptic Ras GTPase activating protein 1 homolog (rat)): S788 MDMARLPsPtKEkPP in DUF3498 (in vivo, human kinase)
- Pla2g4a (phospholipase A2, group IVA (cytosolic, calcium-dependent)): S726 RQNPsRCsVsLsNVE (in vivo and in vitro)
